RHEA:38859: beta-D-glucosyl crocetin beta-1,6-glucosyltransferase

Enzyme classification: EC 2.4.1.330, beta-D-glucosyl crocetin beta-1,6-glucosyltransferase
Equation: beta-D-gentiobiosyl beta-D-glucosyl crocetin + UDP-alpha-D-glucose = bis(beta-D-gentiobiosyl) crocetin + UDP + H(+)
Left side:
- beta-D-gentiobiosyl beta-D-glucosyl crocetin [β-D-gentiobiosyl β-D-glucosyl crocetin]: CHEBI:62771; formula C38H54O19, charge 0; SMILES CC(/C=C/C=C(\C)C(=O)O[C@@H]1O[C@H](CO)[C@@H](O)[C@H](O)[C@H]1O)=C\C=C\C=C(C)\C=C\C=C(/C)C(=O)O[C@@H]1O[C@H](CO[C@@H]2O[C@H](CO)[C@@H](O)[C@H](O)[C@H]2O)[C@@H](O)[C@H](O)[C@H]1O
- UDP-alpha-D-glucose [UDP-α-D-glucose(2−)]: CHEBI:58885; formula C15H22N2O17P2, charge -2; SMILES O=c1ccn([C@@H]2O[C@H](COP(=O)([O-])OP(=O)([O-])O[C@H]3O[C@H](CO)[C@@H](O)[C@H](O)[C@H]3O)[C@@H](O)[C@H]2O)c(=O)[nH]1
Right side:
- bis(beta-D-gentiobiosyl) crocetin [crocin-1]: CHEBI:79068; formula C44H64O24, charge 0; SMILES CC(/C=C/C=C(\C)C(=O)O[C@@H]1O[C@H](CO[C@@H]2O[C@H](CO)[C@@H](O)[C@H](O)[C@H]2O)[C@@H](O)[C@H](O)[C@H]1O)=C\C=C\C=C(C)\C=C\C=C(/C)C(=O)O[C@@H]1O[C@H](CO[C@@H]2O[C@H](CO)[C@@H](O)[C@H](O)[C@H]2O)[C@@H](O)[C@H](O)[C@H]1O
- UDP [UDP(3−)]: CHEBI:58223; formula C9H11N2O12P2, charge -3; SMILES O=c1ccn([C@@H]2O[C@H](COP(=O)([O-])OP(=O)([O-])[O-])[C@@H](O)[C@H]2O)c(=O)[nH]1
- H(+) [hydron]: CHEBI:15378; formula H, charge 1; SMILES [H+]
Reaction SMILES (left to right): CC(/C=C/C=C(\C)C(=O)O[C@@H]1O[C@H](CO)[C@@H](O)[C@H](O)[C@H]1O)=C\C=C\C=C(C)\C=C\C=C(/C)C(=O)O[C@@H]1O[C@H](CO[C@@H]2O[C@H](CO)[C@@H](O)[C@H](O)[C@H]2O)[C@@H](O)[C@H](O)[C@H]1O.O=C1C=CN([C@@H]2O[C@H](COP(=O)([O-])OP(=O)([O-])O[C@H]3O[C@H](CO)[C@@H](O)[C@H](O)[C@H]3O)[C@@H](O)[C@H]2O)C(=O)N1>>CC(/C=C/C=C(\C)C(=O)O[C@@H]1O[C@H](CO[C@@H]2O[C@H](CO)[C@@H](O)[C@H](O)[C@H]2O)[C@@H](O)[C@H](O)[C@H]1O)=C\C=C\C=C(C)\C=C\C=C(/C)C(=O)O[C@@H]1O[C@H](CO[C@@H]2O[C@H](CO)[C@@H](O)[C@H](O)[C@H]2O)[C@@H](O)[C@H](O)[C@H]1O.O=C1C=CN([C@@H]2O[C@H](COP(=O)([O-])OP(=O)([O-])[O-])[C@@H](O)[C@H]2O)C(=O)N1.[H+]
Status: approved, chemically balanced.
Cross-references: MetaCyc RXN-8476; KEGG R10990

Enzymes curated in Swiss-Prot (1 proteins, 1 organisms):
- Gardenia jasminoides (Cape jasmine) (Gardenia augusta): UGT94E5, Beta-D-glucosyl crocetin beta-1,6-glucosyltransferase (F8WKW8; experimental; PMID:22569263)

Literature: PMID:22569263
